Reaction: 2-Dehydro-3-deoxy-D-ribonate (MNXM165887) + H2O (WATER) = D-ribonate (MNXM4556)
Not balanced or not checked.
Compounds:
- 2-Dehydro-3-deoxy-D-ribonate (MNXM165887; sabiorkM:25039)
- H2O (WATER; mnx:WATER), H2O, charge 0, SMILES [H]O[H]
- D-ribonate (MNXM4556; chebi:17773), C5H9O6, charge -1, SMILES O=C([O-])[C@H](O)[C@H](O)[C@H](O)CO

The same reaction in each source database:
- SABIO-RK: D-Ribonate = H2O + 2-Dehydro-3-deoxy-D-ribonate

Names: L-fuconate dehydratase
EC numbers: 4.2.1.68 (L-fuconate dehydratase)
Source identifiers: SABIO-RK 10193
MetaNetX MNXR129503
